NADK2-AS1 (Homo sapiens): relations recorded in Comparative Toxicogenomics Database

NADK2-AS1 is affected by bisphenol A [PMID 33670352]; methylparaben [PMID 31745603].